MNXR106448: D-glutamate:oxygen oxidoreductase (deaminating)

Reaction: 2-oxoglutarate + NH4(+) + H2O2 = D-glutamate + O2 + H2O
Mass and charge balanced.
Compounds:
- 2-oxoglutarate (MNXM1368744; chebi:16810), C5H4O5, charge -2, SMILES O=C([O-])CCC(=O)C(=O)[O-]
- NH4(+) (MNXM729302; chebi:28938), H4N, charge 1, SMILES [H][N+]([H])([H])[H]
- H2O2 (MNXM732620; chebi:16240), H2O2, charge 0, SMILES [H]OO[H]
- D-glutamate (MNXM331; chebi:29986), C5H8NO4, charge -1, SMILES [NH3+][C@H](CCC(=O)[O-])C(=O)[O-]
- O2 (MNXM735438; chebi:15379), O2, charge 0, SMILES O=O
- H2O (WATER; mnx:WATER), H2O, charge 0, SMILES [H]O[H]
EC numbers: 1.4.3.1 (D-aspartate oxidase); 1.4.3.15 (D-glutamate(D-aspartate) oxidase); 1.4.3.3 (D-amino-acid oxidase); 1.4.3.7 (D-glutamate oxidase)

The same reaction in each source database:
- KEGG R00279 (D-glutamate:oxygen oxidoreductase (deaminating)): D-Glutamate + H2O + Oxygen <=> 2-Oxoglutarate + Ammonia + Hydrogen peroxide
- MetaCyc D-GLUTAMATE-OXIDASE-RXN: D-glutamate + H2O + dioxygen => ammonium + 2-oxoglutarate + hydrogen peroxide
- Rhea 10028: D-glutamate + O2 + H2O = 2-oxoglutarate + H2O2 + NH4(+)
- SABIO-RK 779: H2O + O2 + D-Glutamate = NH3 + H2O2 + 2-Oxoglutarate
- ModelSEED rxn00210 (D-Glutamate:oxygen oxidoreductase (deaminating); D-Glutamate(D-aspartate):oxygen oxidoreductase (deaminating); D-glutamate(D-aspartate) oxidase; D-glutamate(D-aspartate):oxygen oxidoreductase (deaminating); D-glutamic-aspartic oxidase; D-monoaminodicarboxylic acid oxidase; R00279): H2O + O2 + D-Glutamate = NH3 + 2-Oxoglutarate + H2O2
- ModelSEED rxn44093: H2O + O2 + D-Glutamate = 2-Oxoglutarate + H2O2 + NH4+
- VMH GLUOOR: O2 + Water + D-Glutamate => Hydrogen peroxide + Ammonium + 2-Oxoglutarate
